MNXR198818: FMN reductase

Reaction: FMNH2 (MNXM1107623) + H(+) (MNXM1) + NADP(+) (MNXM5) = FMN (MNXM1364147) + NADPH (MNXM738702)
Mass and charge balanced.
Compounds:
- FMNH2 (MNXM1107623; chebi:57618), C17H21N4O9P, charge -2, SMILES CC1=C(C)C=C2C(=C1)NC1=C(NC(=O)NC1=O)N2C[C@H](O)[C@H](O)[C@H](O)COP(=O)([O-])[O-]
- H(+) (MNXM1; mnx:PROTON), H, charge 1, SMILES [H+]
- NADP(+) (MNXM5; chebi:58349), C21H25N7O17P3, charge -3, SMILES NC(=O)C1=CC=C[N+]([C@@H]2O[C@H](COP(=O)([O-])OP(=O)([O-])OC[C@H]3O[C@@H](N4C=NC5=C4N=CN=C5N)[C@H](OP(=O)([O-])[O-])[C@@H]3O)[C@@H](O)[C@H]2O)=C1
- FMN (MNXM1364147; chebi:17621), C17H21N4O9P, charge 0, SMILES CC1=C(C)C=C2C(=C1)N=C1C(=O)NC(=O)N=C1N2C[C@H](O)[C@H](O)[C@H](O)COP(=O)(O)O
- NADPH (MNXM738702; chebi:57783), C21H26N7O17P3, charge -4, SMILES NC(=O)C1=CN([C@@H]2O[C@H](COP(=O)([O-])OP(=O)([O-])OC[C@H]3O[C@@H](N4C=NC5=C4N=CN=C5N)[C@H](OP(=O)([O-])[O-])[C@@H]3O)[C@@H](O)[C@H]2O)C=CC1
EC numbers: 1.19.1.1 (flavodoxin--NADP(+) reductase); 1.5.1; 1.5.1.-; 1.5.1.29 (Transferred entry: 1.5.1.38, 1.5.1.39 and 1.5.1.41); 1.5.1.30 (flavin reductase (NADPH)); 1.5.1.38 (FMN reductase (NADPH)); 1.5.1.39 (FMN reductase [NAD(P)H])

The same reaction in each source database:
- BiGG FMNRx2 (FMN reductase): Reduced FMN + Nicotinamide adenine dinucleotide phosphate = FMN C17H19N4O9P + H+ + Nicotinamide adenine dinucleotide phosphate - reduced
- BiGG FMNRy_1 (FMN reductase NADPH dependent): Reduced FMN + Nicotinamide adenine dinucleotide phosphate = FMN C17H19N4O9P + 2 H+ + Nicotinamide adenine dinucleotide phosphate - reduced
- KEGG R05706 (FMNH2:NADP+ oxidoreductase): Reduced FMN + NADP+ <=> FMN + NADPH + H+
- MetaCyc FLAVONADPREDUCT-RXN: a reduced flavodoxin + NADP+ <=> an oxidized flavodoxin + NADPH + H+
- SABIO-RK 5302: NADP+ + Reduced FMN = H+ + NADPH + Riboflavin-5-phosphate
- ModelSEED rxn03975 (FMNH2:NADP+ oxidoreductase; FMN reductase; FMN reductase (NADPH dependent); FMN reductase (NADPH); FRP; NAD(P)H-flavin oxidoreductase; NAD-PH-flavinoxidoreductase; R05706; SsuE; flavin reductase P): NADP + FMNH2 = NADPH + FMN + H+
- ModelSEED rxn13930 (FMN reductase; FMN reductase (NADPH dependent); FMN reductase (NADPH); FMNH2:NADP+ oxidoreductase; FMNRED; FRP; NAD(P)H-flavin oxidoreductase; NAD-PH-flavinoxidoreductase; SsuE; flavin reductase P): NADPH + FMN + H+ = NADP + FMNH2
- ModelSEED rxn13939 (FMN reductase; FMN reductase (NADPH dependent); FMN reductase (NADPH); FMNH2:NADP+ oxidoreductase; FRP; NAD(P)H-flavin oxidoreductase; NAD-PH-flavinoxidoreductase; SsuE; flavin reductase P): NADPH + FMN + H+ = NADP + FMNH2
- VMH FMNRx2: Nicotinamide adenine dinucleotide phosphate - reduced + h + FMN => Nicotinamide adenine dinucleotide phosphate + Reduced FMN
